INKA2 (Homo sapiens): relations recorded in Comparative Toxicogenomics Database
Pathway Commons computed the links between genes from records about chemicals. Many just mean that two genes share a chemical or a treatment in the cited papers.

INKA2 has its expression controlled by TP53 [PMID 15016801].
INKA2 is affected by 5-aza-2'-deoxycytidine [PMID 23300844]; 5-fluorouracil; Arsenic [PMID 25304211]; N-Nitrosopyrrolidine [PMID 32234424]; O-methyleugenol [PMID 32234424]; aflatoxin B1 [PMID 21641981, 32234424]; amiodarone [PMID 19774075]; benzo[a]pyrene [PMID 20106945, 21632981, 22316170, 26238291, 27901495, 32234424 and 1 more]; benzo[a]pyrene diol epoxide I [PMID 26238291]; bisphenol A [PMID 29275510]; cadmium atom [PMID 35301059]; cidofovir anhydrous [PMID 25596134]; cisplatin [PMID 21532991, 23300844, 25596134, 27392435]; copper(II) sulfate [PMID 19549813]; ifosfamide [PMID 25596134]; iron dichloride [PMID 35984750]; paracetamol [PMID 22230336, 29067470, 33387578]; quercetin [PMID 21632981]; sodium arsenite [PMID 25879800].